SUDS3 (Homo sapiens): relations recorded in Comparative Toxicogenomics Database
This database curates links between chemicals and genes. Its gene-to-gene pairs are inferred by rule, often only because both genes are linked to the same chemical, so the cited papers may not show a direct effect.

SUDS3 has its expression controlled by PPARA [PMID 19710929].
SUDS3 is affected by 17beta-estradiol [PMID 27026707]; CGP 52608 [PMID 28238834]; FR900359 [PMID 37730182]; Resveratrol [PMID 23557933]; aflatoxin B1 [PMID 27153756]; all-trans-retinoic acid [PMID 33167477]; aristolochic acid A [PMID 33212167]; atrazine [PMID 22378314]; bortezomib [PMID 20977926]; caffeine [PMID 35688186]; cyclosporin A [PMID 25562108, 27989131]; formaldehyde [PMID 23649840]; ozone [PMID 35430440]; pirinixic acid [PMID 19710929]; valproic acid [PMID 25979313, 29154799].
SUDS3 is in a complex with RORA.